# Avermectin B2b monosaccharide
KEGG compound C11957

[Properties]
Formula: C40H60O12
Exact mass: 732.4085
Mol weight: 732.90

[Reactions]
Avermectin B2b aglycone + dTDP-L-oleandrose <=> Avermectin B2b monosaccharide + dTDP (R06492, EC 2.4.1.-)
Avermectin B2b monosaccharide + dTDP-L-oleandrose <=> Avermectin B2b + dTDP (R06493, EC 2.4.1.-)

[Pathways]
Biosynthesis of 12-, 14- and 16-membered macrolides (map00522)

[Classification]
Lipids > PK  Polyketides > PK04 Macrolides and lactone polyketides

[Cross-references]
PubChem: 14118
ChEBI: 29545
NIKKAJI: J2.778.583B
